OptFlux repository model iAbaylyiV4: Pyruvate metabolism
Organism: Acinetobacter baylyi ADP1
1 reaction and 1 gene.
The model file names no subsystems; reactions are grouped by the subsystem or pathway that their identifiers have in BiGG, VMH, KEGG or MetaCyc, so a group may be only a fragment of its pathway.

1. malate dehydrogenase (oxaloacetate decarboxylating) (MALIC-NAD-RXN)
   malate + nad → nadh + pyruvate + co2  (cytosol)
   Genes: ACIAD_RS00775 [ACIAD0166]